Automatic matches of the figure's words to Homo sapiens gene names (unchecked): CREM, CREB3L1, CREB1, HRAS, CREB5, MAP2K2, ATF2, MAPK3, KRAS, MAPK1, MAP2K1, GMNN, ICAM1, NRAS, CREB3, ATF1, CREB3L3, CREB3L4, CNTN2, CREB3L2, GEM

Caption: HTLV-1 Cell-to-Cell Transmission. Shown in the diagram is a host cell (bottom) that has anchored itself to a permissive target cell (top) using ICAM-1 and LFA1. The HTLV-1 accessory protein p8 has been shown to increase the expression of the LFA1 receptors as well as increase the number of cell-cell synapses, which p8 then traffics through to increase LFA1 in the target cell. Once ICAM-1 is bound, it triggers a signaling cascade that leads to the relocation of the MTOC. Additionally, HTLV-1 Tax is found bound to Golgi bodies that are attached to the MTOC. This initiates a variety of cell signaling cascades. For example, one established pathway increases expression of Gem, a protein that increases cell motility and possibly MTOC relocation. As HTLV-1 Gag is produced, it is found concentrated at the MTOC. Subsequently, HTLV-1 Gag is found at the sites of cell-cell contacts where the virus particles bud into the viral synapse formed by the cellular adhesion points. Virus particles produced can bind receptors for entry into the permissive target cell. The question marks along the lines with arrows indicate mechanisms of transport or activation that are not well understood.
Paper: Molecular Studies of HTLV-1 Replication: An Update. Jessica L. Martin, et al. Viruses. 2016 Feb;8(2):31. PMC4776186, Figure 2
Pathway figure: HTLV-1 Cell-to-Cell Transmission
